Organism: Arabidopsis thaliana
Source: AraCyc 15.0

Steps:
1. L-tyrosine => 4-coumarate + ammonium (EC 4.3.1.23, 4.3.1.25)
   no enzyme is linked to this step in the database
2. 4-coumarate + oxygen + FADH2 => trans-caffeate + H2O + FAD + H+ (EC 1.14.14)
   no enzyme is linked to this step in the database
3. L-tyrosine + oxygen + FADH2 => L-dopa + H2O + FAD + H+ (EC 1.14.14)
   no enzyme is linked to this step in the database
4. L-dopa => trans-caffeate + ammonium (EC 4.3.1.23, 4.3.1.25)
   no enzyme is linked to this step in the database
5. trans-caffeate + coenzyme A + ATP => trans-caffeoyl-CoA + AMP + diphosphate (EC 6.2.1.12)
   enzyme: caffeate coenzyme A ligase, encoded by 4CL1 (AT1G51680.1), 4CL2 (AT3G21240.1); evidence: experimental, PMID 23644174, 10417722
   follows step 2
6. S-adenosyl-L-methionine + trans-caffeoyl-CoA => H+ + feruloyl-CoA + S-adenosyl-L-homocysteine (EC 2.1.1.104)
   enzyme: caffeoyl-CoA O-methyltransferase, encoded by AT3G62000.2, AT1G67980.1, AT3G61990.1; evidence: computational
   enzyme: caffeoyl-CoA O-methyltransferase, encoded by AT4G34050.1; evidence: experimental, PMID 18547395. Note: Arabidopsis plants accumulate scopoletin, predominantly in roots. The caffeoyl-CoA O-methyltransferase, CCoAOMT1 (At4G34050), is involved in producing the precursor feruloyl-CoA. The amount of scopoletin in CCoAOMT1 mutant plant roots was only 30% of the level in wild-type roots. In an in vitro assay of the recombinant CCoAOMT1, caffeoyl-CoA was shown a good substrate. In contrast, the enzyme activity with caffeic acid was only 5% of the activity with caffeoyl-CoA.
   enzyme: caffeoyl-CoA 3-O-methyltransferase, encoded by AT4G34050.3; evidence: computational
   enzyme: caffeoyl-CoA O-methyltransferase, encoded by AT1G67990.1; evidence: experimental, PMID 19077165
   enzyme: caffeoyl-CoA O-methyltransferase, encoded by AT4G26220.1; evidence: computational, experimental, PMID 23416302, 23644174
7. feruloyl-CoA + 2-oxoglutarate + oxygen => 6'-hydroxyferuloyl-CoA + succinate + CO2 (EC 1.14.11)
   enzyme: feruloyl-coA 6'-hydroxylase, encoded by AT5G12270.1; evidence: computational
   enzyme: 4-feruloyl 2'-hydroxylase, encoded by AT4G23340.1, AT1G55290.1; evidence: computational
   enzyme: feruloyl-CoA 6'-hydroxylase, encoded by AT3G13610.1; Km feruloyl-CoA 36 µM; evidence: experimental, PMID 18547395. Note: Arabidopsis plants accumulate scopoletin, predominantly in roots. The feruloyl-CoA 6'-hydroxylase, a 2-oxoglutarate-dependent dioxygenase encoded by At3G13610, is involved in scopoletin synthesis. Severe reduction in the levels of scopoletin was found in the roots of At3G13610 mutants [PMID 18547395].   Recombinant At3G13610 protein was expressed in E. coli, and was soluble. In vitro assay indicated that feruloyl-CoA was a good substrate. No enzyme activity was detected with ferulic acid [PMID 18547395].   At1G55290 is a homolog of AT3G13610. Recombinant At1G55290 protein was expressed in E. coli, and was soluble. In vitro assay indicated that feruloyl-CoA was a good substrate [PMID 18547395]. No enzyme activity was detected with ferulic acid. Unlike AT3G13610 which is required for scopoletin biosynthesis, the biological role of At1G55290 is unknown. No impact on scopoletin level in roots was found in At1G55290 mutants [PMID 18547395].
8. 6'-hydroxyferuloyl-CoA => scopoletin + coenzyme A (spontaneous)
9. trans-caffeoyl-CoA + 2-oxoglutarate + oxygen => 2,4,6-trihydroxycinnamoyl-CoA + succinate + CO2 (EC 1.14.11)
   no enzyme is linked to this step in the database
   follows step 5
10. 2,4,6-trihydroxycinnamoyl-CoA => esculetin + coenzyme A
   no enzyme is linked to this step in the database
11. 4-coumarate + coenzyme A + ATP => 4-coumaroyl-CoA + AMP + diphosphate (EC 6.2.1.12)
   enzyme: 4-coumarate-CoA ligase, encoded by AT1G21530.2, AT1G75960.1, AT1G76290.1, AT1G77240.1, AT2G17650.1, AT5G16340.1, AT5G16370.1, AT1G21540.1; evidence: computational
   enzyme: 4-coumarate-CoA ligase, encoded by 4CL2 (AT3G21240.1); evidence: experimental, PMID 23644174, 10417722
   enzyme: 4-coumarate-CoA ligase, encoded by 4CL3 (AT1G65060.1); evidence: experimental, PMID 10417722
   enzyme: 4-coumarate-CoA ligase, encoded by 4CL1 (AT1G51680.1); evidence: experimental, PMID 10417722. Note: 4-coumarate coenzyme A ligase is encoded by a gene family of three members, 4cl1, 4cl2 and 4cl3. The 4CL1, 4CL2 and 4CL3 proteins have different substrate specificities. 4CL1 has higher substrate specificity for 4-coumarate and caffeate than ferulate. 4CL2 has higher specificity for caffeate than coumarate, and ferulate is not a substrate of 4CL2. 4CL3 has higher specificity for 4-coumarate than caffeate and ferulate.
   enzyme: 4-coumarate coenzyme A ligase, encoded by 4CL1 (AT1G51680.1); Km 4-coumarate 28.7 µM; evidence: experimental, PMID 10417722, 23644174
   enzyme: 4-coumarate coenzyme A ligase, encoded by 4CL5 (AT3G21230.1); Km 4-coumarate 432 µM; evidence: experimental, PMID 14769935, 11856365, 14729911, 16099486. Note: A fourth member of the small gene family encoding the 4-coumarate: CoA ligase (AtCL5) in Arabaidopsis thaliana has been identified and characterized. The enzyme was recombinant expressed in E. coli and its molecular function, the activation of hydroxycinnamic acids to form the corresponding CoA esters verified. In sharp contrast to the three other isozymes encoding for 4CL this enzyme expressed its highest affinity towards sinapate [PMID 14769935], a property which is only shared with one other 4CL isolated from Glycine max [PMID 11856365]. The substrate specificity of the enzyme has been discussed with regard to processes of sinapate activation outside lignin biosynthesis since it has been shown that the formation of the monolignol sinapyl alcohol occurs via a different biosynthetic route [PMID 14729911]. Six other members of this family (At4CL4, At4CL6-10) were unable to convert any of the substrates into the corresponding CoA ester [PMID 16099486].
   follows step 1
12. 4-coumaroyl-CoA + 2-oxoglutarate + oxygen => 2,4-dihydroxycinnamoyl-CoA + succinate + CO2 (EC 1.14.11)
   enzyme: 4-coumaroyl-CoA 2'-hydroxylase, encoded by AT5G12270.1; evidence: computational
13. 2,4-dihydroxycinnamoyl-CoA => umbelliferone + coenzyme A (spontaneous)

Genes (22): 4CL1, 4CL2, AT3G62000, CCoAOMT1, CCOAMT, OMTF3, TSM1, AT4G26220, AT5G12270, AT4G23340, AT3G13610, AT1G55290, AT1G21530, AT1G75960, AT1G76290, AAE2, 4CL3, AT2G17650, AT5G16340, AAE5, 4CL5, AT1G21540

Pathway name: coumarins biosynthesis (engineered)

Identifier: PWY-7398
Pathway class: Coumarin Biosynthesis
Evidence: experimental
References: PMID 23644174, 25927349

Summary:
General Background

Coumarins are a major group of plant natural products derived from the phenylpropanoid pathway. At least 1000 natural occurring coumarins, among them about 300 simple coumarins, have been found in many families of higher plants.

Coumarins and their derivatives are used in many therapeutic applications including anti-bacterial agents, anti-inflammation, central nervous system stimulants, and anti-coagulants. Synthetic derivatives of 4-hydroxycoumarin such as warfarin, phenprocoumon, and acenocoumarol are among the most widely prescribed anticoagulant pharmaceuticals for the prevention and treatment of thrombosis and embolism. In addition, coumarins may have therapeutic roles in the treatment of cancers and AIDS [PMID 15579072, 17497014, 16570501, 18991629].

About This Pathway

This pathway provides the de novo biosynthesis in Escherichia coli of the simple coumarins scopoletin, umbelliferone, and esculetin by connecting the coumarin formation reactions with the bacterial primary metabolism.

In plants coumarins are derived from L-phenylalanine (see phenylpropanoid biosynthesis, initial reactions). In that pathway, 4-coumarate is formed from L-phenylalanine in two steps, catalyzed by EC 4.3.1.25, phenylalanine/tyrosine ammonia-lyase and EC 1.14.13.11, trans-cinnamate 4-monooxygenase, which is a cytochorme P-450 hydroxylase. Since the functional expression of plant P-450 enzymes is always difficult in bacterial systems due to their requirement for anchorage on endoplasmic reticulum and redox partners, this engineered pathway (described in [PMID 21320631]) starts with the enzyme EC 4.3.1.23, tyrosine ammonia-lyase, which converts L-tyrosine to 4-coumarate in a single step. The enzyme that was selected for this pathway is from the red yeast Rhodotorula glutinis, since it has a high activity with L-tyrosine [PMID 17204442]. The addition of the plant enzymes EC 6.2.1.12, 4-coumarate—CoA ligase and 4-coumaroyl 2'-hydroxylase enable the synthesis of umbelliferone [PMID 22168819].

The synthesis of scopoletin and esculetin involves a second challenge regarding the formation of the intermediate trans-caffeoyl-CoA. In plants, trans-caffeoyl-CoA is produced from 4-coumarate by two enzymes, one of which, EC 1.14.13.36, 5-O-(4-coumaroyl)-D-quinate 3′-monooxygenase, is another P-450 enzyme (see phenylpropanoid biosynthesis). To bypass that enzyme, this pathway utilizes the bacterial enzyme EC 1.14.14.9, 4-hydroxyphenylacetate 3-monooxygenase (encoded in Escherichia coli W by the hpaB gene) that can catalyze the hydroxylation of 4-coumarate to trans-caffeate [PMID 22475509], which is converted to trans-caffeoyl-CoA by the plant enzyme EC 6.2.1.12, 4-coumarate—CoA ligase. Once trans-caffeoyl-CoA is formed, esculetin can be produced by including the plant enzyme feruloyl-CoA 6'-hydroxylase [PMID 25927349], and scopoletin is produced by adding the plant enzyme EC 2.1.1.104, caffeoyl-CoA O-methyltransferase [PMID 18547395].

It should be notes that the final conversion in each case involves a trans-cis isomerization followed by a subsequent lactonization to close the side chain. The exact mechanism is unknown, and while no enzyme has been identified, the reaction is likely to proceed spontaneously.
